# FapR regulon

Organism: Bacillus cereus ATCC 14579
Source: RegPrecise 3
Regulator type: Transcription factor
Regulation mode: repressor
Size: 15 genes in 6 operons
Method: comparative genomics reconstruction; positions are relative to the first gene's start codon

Regulated operons:
- fabHA-fabF. Site: AAATTAGTACCAAGTC at -48 (score 4.9). Genes: fabHA (BC1173): 3-oxoacyl-[acyl-carrier-protein] synthase, KASIII (EC 2.3.1.41); fabF (BC1174): 3-oxoacyl-[acyl-carrier-protein] synthase, KASII (EC 2.3.1.41).
- BC3159. Site: AAATTAGTACTAAATA at -37 (score 4.8). Genes: BC3159: Bifunctional nucleotide sugar epimerase/hydrolase.
- BC0226-BC0227-plsC. Site: AATTTTGTACCAATTA at -204 (score 4.2). Genes: BC0226: Hypothetical protein; BC0227: Hypothetical protein; plsC (BC0228): 1-acyl-sn-glycerol-3-phosphate acyltransferase (EC 2.3.1.51).
- accB-accC-yqhY. Sites: GTATTATTACTAGGTA at -243 (score 4); TACTAGGTATTAAATT at -236 (score 3.9). Genes: accB (BC4184): Biotin carboxyl carrier protein of acetyl-CoA carboxylase; accC (BC4183): Biotin carboxylase of acetyl-CoA carboxylase (EC 6.3.4.14); yqhY (BC4182): Hypothetical protein.
- fabI. Site: TATCAGGTACTAATAA at -46 (score 4.4). Genes: fabI (BC1216): Enoyl-[acyl-carrier-protein] reductase [NADH] (EC 1.3.1.9).
- fapR-plsX-fabD-fabG-acpA. Site: CTGTTAGTACCTAGTC at -36 (score 4.1). Genes: fapR (BC3852): Transcriptional regulator of fatty acid biosynthesis; plsX (BC3851): Fatty acid/phospholipid synthesis protein; fabD (BC3850): Malonyl CoA-acyl carrier protein transacylase (EC 2.3.1.39); fabG (BC3849): 3-oxoacyl-[acyl-carrier protein] reductase (EC 1.1.1.100); acpA (BC3848): Acyl carrier protein.

Biological process: Fatty acid biosynthesis
Effector: Malonyl-CoA
Regulator family: FapR
Regulator locus tag: BC3852
Regulog: FapR - Bacillales
